A compound

[Properties]
- Formula: C10H14O2
- Exact mass: 166.0994
- Mol weight: 166.217

[Reactions]
- (+)-cis,cis-Nepetalactol + NAD+ <=> this compound + NADH + H+ (R12483, EC 1.1.1.419)

The compound described above: (+)-cis,cis-Nepetalactone
KEGG compound C22201

[Cross-references]
- PubChem: 405226392
